# C1QBP
Type: protein
Organism: Homo sapiens
Identifier: Q07021
Protein name: Complement component 1 Q subcomponent-binding protein, mitochondrial

Targets:
C1QBP up-regulates the activity of KRT1 by binding. PMID 14691569
C1QBP down-regulates the activity of C1QA by binding; target in Complement C1q. PMID 28018340
C1QBP down-regulates the activity of C1QB by binding; target in Complement C1q. PMID 28018340
C1QBP down-regulates the activity of C1QC by binding; target in Complement C1q. PMID 28018340
C1QBP down-regulates the activity of Complement C1q (complex) by binding. PMID 28018340